MNXR183482: ATP:alpha-D-Man-(1->2)-alpha-D-Man-(1->2)-alpha-D-Man-(1->3)-alpha-D-Man-(1->3)-[alpha-D-Man-(1->2)-alpha-D-Man-(1->2)-alpha-D-Man-(1->3)-alpha-D-Man-(1->3)]n-alpha-D-Man-(1->3)-alpha-D-Man-(1->3)-alpha-D-GlcNAc-diphospho-ditrans,octacis-undecaprenol 3-phosphotransferase

Reaction: ATP (MNXM3) + alpha-D-Man-(1->2)-alpha-D-Man-(1->2)-alpha-D-Man-(1->3)-alpha-D-Man-(1->3)-[alpha-D-Man-(1->2)-alpha-D-Man-(1->2)-alpha-D-Man-(1->3)-alpha-D-Man-(1->3)]n-alpha-D-Man-(1->3)-alpha-D-Man-(1->3)-alpha-D-GlcNAc-diphospho-ditrans,octacis-undecaprenol (MNXM819856) = ADP (MNXM40333) + 3-O-Phospho-alpha-D-Man-(1->2)-alpha-D-Man-(1->2)-alpha-D-Man-(1->3)-alpha-D-Man-(1->3)-[alpha-D-Man-(1->2)-alpha-D-Man-(1->2)-alpha-D-Man-(1->3)-alpha-D-Man-(1->3)]n-alpha-D-Man-(1->3)-alpha-D-Man-(1->3)-alpha-D-GlcNAc-diphospho-ditrans,octacis-undecaprenol (MNXM819857)
Not balanced or not checked.
Compounds:
- ATP (MNXM3; chebi:30616), C10H12N5O13P3, charge -4, SMILES NC1=NC=NC2=C1N=CN2[C@@H]1O[C@H](COP(=O)([O-])OP(=O)([O-])OP(=O)([O-])[O-])[C@@H](O)[C@H]1O
- alpha-D-Man-(1->2)-alpha-D-Man-(1->2)-alpha-D-Man-(1->3)-alpha-D-Man-(1->3)-[alpha-D-Man-(1->2)-alpha-D-Man-(1->2)-alpha-D-Man-(1->3)-alpha-D-Man-(1->3)]n-alpha-D-Man-(1->3)-alpha-D-Man-(1->3)-alpha-D-GlcNAc-diphospho-ditrans,octacis-undecaprenol (MNXM819856; seedM:cpd31329)
- ADP (MNXM40333; chebi:456216), C10H12N5O10P2, charge -3, SMILES NC1=NC=NC2=C1N=CN2[C@@H]1O[C@H](COP(=O)([O-])OP(=O)([O-])[O-])[C@@H](O)[C@H]1O
- 3-O-Phospho-alpha-D-Man-(1->2)-alpha-D-Man-(1->2)-alpha-D-Man-(1->3)-alpha-D-Man-(1->3)-[alpha-D-Man-(1->2)-alpha-D-Man-(1->2)-alpha-D-Man-(1->3)-alpha-D-Man-(1->3)]n-alpha-D-Man-(1->3)-alpha-D-Man-(1->3)-alpha-D-GlcNAc-diphospho-ditrans,octacis-undecaprenol (MNXM819857; seedM:cpd31330)
EC numbers: 2.7.1.181 (polymannosyl GlcNAc-diphospho-ditrans,octacis-undecaprenol kinase)

The same reaction in each source database:
- ModelSEED rxn40403 (ATP:alpha-D-Man-(1->2)-alpha-D-Man-(1->2)-alpha-D-Man-(1->3)-alpha-D-Man-(1->3)-[alpha-D-Man-(1->2)-alpha-D-Man-(1->2)-alpha-D-Man-(1->3)-alpha-D-Man-(1->3)]n-alpha-D-Man-(1->3)-alpha-D-Man-(1->3)-alpha-D-GlcNAc-diphospho-ditrans,octacis-undecaprenol 3-phosphotransferase): ATP + alpha-D-Man-(1->2)-alpha-D-Man-(1->2)-alpha-D-Man-(1->3)-alpha-D-Man-(1->3)-[alpha-D-Man-(1->2)-alpha-D-Man-(1->2)-alpha-D-Man-(1->3)-alpha-D-Man-(1->3)]n-alpha-D-Man-(1->3)-alpha-D-Man-(1->3)-alpha-D-GlcNAc-diphospho-ditrans,octacis-undecaprenol = ADP + H+ + 3-O-Phospho-alpha-D-Man-(1->2)-alpha-D-Man-(1->2)-alpha-D-Man-(1->3)-alpha-D-Man-(1->3)-[alpha-D-Man-(1->2)-alpha-D-Man-(1->2)-alpha-D-Man-(1->3)-alpha-D-Man-(1->3)]n-alpha-D-Man-(1->3)-alpha-D-Man-(1->3)-alpha-D-GlcNAc-diphospho-ditrans,octacis-undecaprenol
